Relations of Homo sapiens Folate in Recon X, through Pathway Commons
The pairs below are inferred automatically from reactions and complexes. Any citations are for those, not for the pair itself.

Folate is produced from dihydrofolate(2-) [PMID 1631094, 6882460, 15153070].
Folate is used to produce dihydrofolate(2-) [PMID 962851, 1631094, 4396284, 6882460, 15153070, 16171773].